EC 5.5.1.34: (+)-cis,trans-nepetalactol synthase

Reaction catalysed:
- (S)-8-oxocitronellyl enol = cis-trans-nepetalactol
Comments:
- The enzyme, characterized from the plant Nepeta mussinii, binds an NAD(+) cofactor.
- The product is a precursor of (+)-cis,trans-nepetalactone, the primary ingredient responsible for the psychoactive effects catnip has on cats.
Class: Isomerases (EC 5.-.-.-) > Intramolecular lyases (EC 5.5.-.-) > Intramolecular lyases (EC 5.5.1.-)
Rhea reactions: (S)-8-oxocitronellyl enol = cis-trans-nepetalactol (RHEA:61416)

Swiss-Prot proteins (2 in 1 organisms):
- Nepeta racemosa (Catmint) (Raceme catnip): NEPS1 (A0A3Q8GL18), NEPS2 (A0A3Q8GYY4)
